SynGO synapse annotation of Eif4ebp2
Organism: Rattus norvegicus
Type: Gene Ontology causal activity model
Rationale: The figure shows the synaptic co-localization of 4E-BP2 with synapse in hippocampal neurons (P2; 14 DIV), furthermore 4E-EBP2 colocalize with PSD-95, postsynaptic marker. 24/9/2017 Pim - LiteralL "t high magnification, the immunostaining signals for eIF-4E, 4E-BP1, and 4E-BP2 were seen to oppose and slightly overlap with the signals for synapsin-I (a presynaptic protein) staining, suggesting their localization on the postsynaptic side (see Fig. Fig.33 Ac, Af, and Ai Insets). In particular, 4E-BP2 seemed to be significantly enriched in the postsynaptic region with a lower signal evident in the dendritic shaft, when compared with eIF-4E and 4E-BP1. The mTOR-positive regions were observed in the dendritic shaft in a diffuse pattern that extended into synaptic regions (Fig. (Fig.33Al). Consistent with the notion of postsynaptic localization of these proteins, double labeling with PSD-95 showed the signals from eIF-4E, 4E-BP1, and mTOR at synaptic regions almost completely overlapped with PSD-95 signals (Fig. (Fig.33B).". Experimental description: Sprague-Dawley
Gene products: Eif4ebp2

Annotated activities:
1. activity of Eif4ebp2 [cell-based assay, confocal microscopy, immunodetection assay: PMID 11756682]
   occurs in: postsynapse (part of hippocampal formation) [PMID 11756682]